ponalrestat
organism not stated, Comparative Toxicogenomics Database, MeSH C042829

Ponalrestat results in increased activity of protein:
- LPL (PMID 10628360)
